Complex: MED1-THRA complex
Species: Homo sapiens
Database: CORUM
Synonyms: TRAP220-THRA complex
Functions: nucleus; cellular response to thyroid hormone stimulus
Drugs: Using GST-pulldown experiments, it was shown that liothyronine (T3) increases formation of the MED1-THRA complex (PMID: 10891484).
Cell line: in vitro
Purification: gst pull down
Reference: PMID 10891484

Subunits (2):
- MED1 (mediator complex subunit 1): Mediator of RNA polymerase II transcription subunit 1
- THRA (thyroid hormone receptor alpha): Thyroid hormone receptor alpha
